Type: chemical
Organism: Homo sapiens

Targets:
1. [this chemical] down-regulates EGFR by chemical inhibition. PMID 17062696

Regulator: BMS-599626
Identifier: CID:10437018